MNXR121224: N-terminal methionine N(alpha)-acetyltransferase NatF

Reaction: acetyl-CoA (MNXM1104266) + L-methionyl group (MNXM726374) = N-terminal N(alpha)-acetyl-L-methionine residue (MNXM163497) + CoA (MNXM727276)
Not balanced or not checked.
Compounds:
- acetyl-CoA (MNXM1104266; chebi:57288), C23H34N7O17P3S, charge -4, SMILES CC(=O)SCCNC(=O)CCNC(=O)[C@H](O)C(C)(C)COP(=O)([O-])OP(=O)([O-])OC[C@H]1O[C@@H](N2C=NC3=C2N=CN=C3N)[C@H](O)[C@@H]1OP(=O)([O-])[O-]
- L-methionyl group (MNXM726374; chebi:49038), C5H10NOS*, charge 0, SMILES [*]C(=O)[C@@H](N)CCSC
- N-terminal N(alpha)-acetyl-L-methionine residue (MNXM163497; chebi:133414), C7H12NO2S*, charge 0, SMILES [*]C(=O)[C@H](CCSC)NC(C)=O
- CoA (MNXM727276; chebi:57287), C21H32N7O16P3S, charge -4, SMILES CC(C)(COP(=O)([O-])OP(=O)([O-])OC[C@H]1O[C@@H](N2C=NC3=C2N=CN=C3N)[C@H](O)[C@@H]1OP(=O)([O-])[O-])[C@@H](O)C(=O)NCCC(=O)NCCS
EC numbers: 2.3.1.259 (N-terminal methionine N(alpha)-acetyltransferase NatF)

The same reaction in each source database:
- MetaCyc RXN-17872: acetyl-CoA + an N-terminal L-methionyl-[transmembrane protein] => an N-terminal Nalpha-acetyl-L-methionyl-[transmembrane protein] + coenzyme A + H+
- ModelSEED rxn42225: Acetyl-CoA + L-methionyl--Membrane-Protein = CoA + H+ + N-Ac-L-Met-L-Lys-Membrane-Protein
